One subsystem of Curated model of A. baumannii ATCC 19606 (BioModels MODEL2406250008), a genome-scale metabolic model of Acinetobacter baumannii ATCC 19606 = CIP 70.34 = JCM 6841: 1 reaction and 2 genes.

reaction | equation | compartment | EC | gene rule | PMID
ATP:D-ribose-5-phosphate diphosphotransferase | D-Ribose 5-phosphate + ATP → 5-Phospho-alpha-D-ribose 1-diphosphate + AMP | cytoplasm | 2.7.6.1 | PROKKA_02850 or PROKKA_00366 | -

Subsystem: Pentose phosphate pathway; rn00230 Purine metabolism; rn01100 Metabolic pathways; rn01110 Biosynthesis of secondary metabolites; rn01120 Microbial metabolism in diverse environments; rn01200 Carbon metabolism; rn01230 Biosynthesis of amino acids